glycine N-methyltransferase (EC 2.1.1.20): catalytic mechanism

Glycine N-methyltransferase (GNMT) isolated from Rattus norvegicus catalyses the transfer of a methyl group from S-adenosyl-methionine (SAM) to glycine to produce N-methylglycine (sarcosine) and S-adenosyl homocysteine (SAH). Unlike most SAM-dependent methyltransferases, GNMT is not strongly inhibited by SAH. This, coupled with no evidence of a physiological role for sarcosine, has led to the suggestion that GNMT plays a key role in modulating the SAM/SAH ratio in tissues where it is an important cofactor, and so controls methyltransferase activity. GNMT exists as a dimer of dimers. Each subunit contains a molecular basket structure and a flexible N-terminal U-loop that can block the entrance to the basket of the partner subunit of the dimer. The U-loop competes with SAM for binding at the active site and so can regulate catalytic activity. GNMT binds first to SAM, which causes a conformational change, and then to glycine.
Reference protein: Glycine N-methyltransferase, Gnmt (P13255) of Rattus norvegicus (Rat)
Reaction: S-adenosyl-L-methionine zwitterion (CHEBI:59789) + glycine zwitterion (CHEBI:57305) => S-adenosyl-L-homocysteine zwitterion (CHEBI:57856) + hydron (CHEBI:15378) + sarcosine zwitterion (CHEBI:57433)

Catalytic residues:
- His143 (His142 in PDB 1xva chain A, CATH 3.40.50.150): activator
- Tyr22 (Tyr21 in PDB 1xva chain A): electrostatic stabiliser, hydrogen bond acceptor, hydrogen bond donor
- Tyr195 (Tyr194 in PDB 1xva chain A, CATH 3.30.46.10): electrostatic stabiliser, hydrogen bond acceptor, hydrogen bond donor
- Gly138 (Gly137 in PDB 1xva chain A, CATH 3.40.50.150), main-C: electrostatic stabiliser, hydrogen bond acceptor
- Arg176 (Arg175 in PDB 1xva chain A, CATH 3.40.50.150): electrostatic stabiliser

Mechanism proposal 1 (rating 3 of 3): SAM and glycine bind in the active site in sequential order (SAM first). Glycine binds to the NE of tryptophan and the main chain carbonyl of alanine. Hydrogen bond interactions between glutamate and the SAM and glutamate and the glycine encourage the nucleophilic attack by glycine on the SAM methyl group. However, GNMT primarily catalyses the reaction through proximity and orientation effects. Arg175 favours the binding of the basic form of glycine (amine group neutral and carboxylate group deprotonated) over the zwitterionic form. Glycine and SAM are bound in such a way to align the lone pair orbital of the amino nitrogen of the amine and C-S bond of the methyl group of SAM. Tyr21 is thought to polarise this bond, though there is conflicting evidence on the subject. The thermal motion of the enzyme causes the two substrates to collide, leading to an Sn2 reaction to form sarcosine and SAH. The transition state of this reaction is stabilised by hydrogen bonds between the amine group of glycine and Gly137 and Tyr242. It is better stabilised when glycine is in the basic form than the zwitterionic form.
Step 1. The amine of the substrate glycine initiates a nucleophilic attack on the methyl of the S-adenosyl-L-methionine in a substitution reaction.
Chemical components: overall product formed, bimolecular nucleophilic substitution, native state of cofactor is not regenerated, overall reactant used, native state of enzyme regenerated
References: Crystal Structure of GlycineN-Methyltransferase from Rat Liver†,‡ (PMID:8810903); Catalysis in GlycineN-Methyltransferase: Testing the Electrostatic Stabilization and Compression Hypothesis† (PMID:17154529); Catalytic Mechanism of GlycineN-Methyltransferase†,∇ (PMID:12859184); Methyl Transfer in GlycineN-Methyltransferase. A Theoretical Study (PMID:16851960)
